topbp1 (ZFIN:ZDB-GENE-060626-1)
GO-CAM causal activity model. Organism: Danio rerio.

Annotated activities:
- topbp1 acts causally upstream of or within DNA damage response [mutant phenotype: PMID 26131719]
- topbp1 acts causally upstream of or within definitive hemopoiesis [mutant phenotype: PMID 26131719]
- topbp1 acts causally upstream of or within regulation of intrinsic apoptotic signaling pathway in response to DNA damage by p53 class mediator [mutant phenotype: PMID 26131719]
Other statements:
- topbp1 (located in nucleus) [direct assay: PMID 26131719]